Relations of Homo sapiens BABAM1 in Comparative Toxicogenomics Database, through Pathway Commons
Gene-to-gene relations here were derived automatically, often by joining two papers through a shared chemical. They need not mean that one gene acts on the other.

BABAM1 has its state changed by ABCC1 [PMID 12018890, 23052202, 26598702]; AQP9 [PMID 15336539, 16968895, 19100828, 23563754, 25953102, 26598702]; CSF3 [PMID 22940758, 26598702]; OGA; SLC2A1 [PMID 17064664, 26598702].
BABAM1 is affected by Arsenic Trioxide [PMID 26598702]; Bisphenol B [PMID 34186270]; FR900359 [PMID 37730182]; N(alpha)-methyl-L-tryptophan [PMID 31054353]; Vitamin E [PMID 19244175]; acrylamide [PMID 32763439]; benzo[a]pyrene [PMID 27901495]; bisphenol F [PMID 34186270]; coumarin [PMID 35688186]; cyclosporin A [PMID 27989131]; doxorubicin [PMID 29803840]; enzyme inhibitor [PMID 23301498]; ivermectin [PMID 32959892]; temozolomide [PMID 31758290]; tert-butyl hydroperoxide [PMID 15336504].